Relations of Homo sapiens SLC52A1 in Comparative Toxicogenomics Database, through Pathway Commons
This database curates links between chemicals and genes. Its gene-to-gene pairs are inferred by rule, often only because both genes are linked to the same chemical, so the cited papers may not show a direct effect.

SLC52A1 has its expression controlled by TGFB1 [PMID 30165855].
SLC52A1 is affected by 17beta-estradiol [PMID 30165855]; Arsenic [PMID 25304211]; Resveratrol [PMID 23557933]; Zinc deficiency [PMID 18356318]; aflatoxin B1 [PMID 21632981, 21641981]; benzo[a]pyrene [PMID 21871943, 27901495]; butanal [PMID 26079696]; cisplatin [PMID 27392435]; formaldehyde [PMID 28937961]; fulvestrant [PMID 31601247]; propanal [PMID 26079696]; valproic acid [PMID 29154799].